EC 2.1.1.384: [methyl-Co(III) methoxylated-aromatic-compound-specific corrinoid protein]—tetrahydromethanopterin methyltransferase (BRENDA)
Synonyms: AF_0009, mtoA
MetaCyc pathways: methanogenesis from methoxylated aromatic compounds; methoxylated aromatic compound degradation II